podocarpic acid
Danio rerio, Comparative Toxicogenomics Database, MeSH C002470

Interactions in context:
- podocarpic acid inhibits the reaction [Dihydrotestosterone binds to SHBG protein] (PMID 18725242)
